Caption: Simple carrier model for the mechanism of SLC7A5 and SLC7A8 transports changes contribute to insulin resistance by mTOR pathway
Paper: SLC7 transporters at the crossroads of amino acid metabolism and diabetes pathophysiology: insights and therapeutic perspectives. Tingting Xu, et al. Front Nutr. 2025;12(NA). PMC12133496, F1
Pathway figure: SLC7 transporters at the crossroads of amino acid metabolism and diabetes pathophysiology: insights and therapeutic perspectives
